A drug

Properties
Formula: C23H17FN6O
Exact mass: 412.1448
Mol weight: 412.42

Efficacy
Antineoplastic, Receptor tyrosine kinase inhibitor

Targets
MET

Pathways of the targets
Ras signaling pathway (hsa04014)
PI3K-Akt signaling pathway (hsa04151)
Pathways in cancer (hsa05200)

Metabolism
Enzyme: CYP3A4, AOX1

Class
Antineoplastic
DG01918  Tyrosine kinase inhibitor
DG01917  Receptor tyrosine kinase inhibitor
Metabolizing enzyme substrate
DG01633  CYP3A/CYP3A4 substrate
DG02913  CYP3A4 substrate
DG02953  AOX1 substrate

The drug described above: Capmatinib (USAN/INN)
KEGG drug D10696

Classification
Anatomical Therapeutic Chemical (ATC) classification > L ANTINEOPLASTIC AND IMMUNOMODULATING AGENTS > L01 ANTINEOPLASTIC AGENTS > L01E PROTEIN KINASE INHIBITORS > L01EP Cellular-mesenchymal-epithelial transition factor (c-MET) kinase inhibitors > L01EP01 Capmatinib
Drug groups > Antineoplastic > DG01918  Tyrosine kinase inhibitor > DG01917  Receptor tyrosine kinase inhibitor > DG02081  Capmatinib
Drug groups > Metabolizing enzyme substrate > DG01633  CYP3A/CYP3A4 substrate > DG02913  CYP3A4 substrate > DG02081  Capmatinib
Drug groups > Metabolizing enzyme substrate > DG02953  AOX1 substrate > DG02081  Capmatinib
Target-based classification of drugs > Protein kinases > Receptor tyrosine kinases (RTK) > MET family > MET
Drug metabolizing enzymes and transporters [br08309.html] > Drug metabolizing enzymes

Comment
ATC code: L01EP01
Chemical structure group: DG02081
Product (DG02081): D10891<JP/US>

Cross-references
CAS: 1029712-80-8
PubChem: 254741657
ChEBI: 231693
